2,2'-(hydroxynitrosohydrazono)bis-ethanamine
organism not stated, Comparative Toxicogenomics Database, MeSH C094210

Interactions in context:
- [2,2'-(hydroxynitrosohydrazono)bis-ethanamine results in increased abundance of Nitric Oxide] which results in decreased activity of MMP2 protein (PMID 11929863)
